RASGEF1A (Homo sapiens): relations recorded in Comparative Toxicogenomics Database
Gene-to-gene relations here were derived automatically, often by joining two papers through a shared chemical. They need not mean that one gene acts on the other.

RASGEF1A has its expression controlled by NOG [PMID 27188386].
RASGEF1A is affected by 17beta-estradiol [PMID 31614463]; 4,4'-sulfonyldiphenol [PMID 31601247]; Aflatoxin B2 alpha [PMID 30157460]; N(alpha)-methyl-L-tryptophan [PMID 31054353]; aflatoxin B1 [PMID 30157460]; benzo[a]pyrene [PMID 27901495, 30157460]; benzo[e]pyrene [PMID 30157460]; bisphenol A [PMID 31601247]; butanal [PMID 26079696]; dorsomorphin [PMID 27188386]; entinostat [PMID 26272509, 27188386]; fulvestrant [PMID 31601247]; lead(0) [PMID 28903495]; methapyrilene [PMID 30157460]; methylmercury chloride [PMID 23179753, 27188386, 28001369]; pentanal [PMID 26079696]; phenylmercury acetate [PMID 26272509, 27188386]; propanal [PMID 26079696]; sodium arsenite [PMID 28589171]; thimerosal [PMID 27188386]; trichostatin A [PMID 24935251]; valproic acid [PMID 17963808, 23179753, 25979313, 26272509, 27188386, 29154799]; vorinostat [PMID 27188386].